onvansertib
Homo sapiens, Comparative Toxicogenomics Database, MeSH C000706408

Onvansertib results in decreased activity of protein:
- PLK1 (PMID 31751384)
